One subsystem of iECO103_1326, a genome-scale metabolic model of Escherichia coli O103:H2 str. 12009: 16 reactions and 15 genes.

1. Dihydroxy-acid dehydratase (2,3-dihydroxy-3-methylbutanoate), EC 4.2.1.9
   (R)-2,3-Dihydroxy-3-methylbutanoate → 3-Methyl-2-oxobutanoate + H2O  (cytosol)
   Genes: ilvD

2. 2-isopropylmalate synthase, EC 2.3.3.13
   3-Methyl-2-oxobutanoate + Acetyl-CoA + H2O → 3-Carboxy-3-hydroxy-4-methylpentanoate + CoA + H+  (cytosol)
   Genes: leuA

3. 2-isopropylmalate hydratase, EC 4.2.1.33
   2-Isopropylmaleate + H2O ⇌ 3-Carboxy-3-hydroxy-4-methylpentanoate  (cytosol)
   Genes: leuD and leuC

4. Valine transaminase, EC 2.6.1.42, 2.6.1.6
   2-Oxoglutarate + L-Valine ⇌ 3-Methyl-2-oxobutanoate + L-Glutamate  (cytosol)
   Genes: ilvE

5. Valine-pyruvate aminotransferase, EC 2.6.1.66
   3-Methyl-2-oxobutanoate + L-Alanine ⇌ Pyruvate + L-Valine  (cytosol)
   Genes: avtA

6. 2-aceto-2-hydroxybutanoate synthase, EC 2.2.1.6
   2-Oxobutanoate + H+ + Pyruvate → (S)-2-Aceto-2-hydroxybutanoate + CO2  (cytosol)
   Genes: (ilvN and ilvB) or (ilvI and ilvH)

7. Ketol-acid reductoisomerase (2-Acetolactate), EC 1.1.1.86
   (S)-2-Aceto-2-hydroxybutanoate + H+ + NADPH ⇌ (R)-2,3-Dihydroxy-3-methylpentanoate + NADP+  (cytosol)
   Genes: ilvC

8. Dihydroxy-acid dehydratase (2,3-dihydroxy-3-methylpentanoate), EC 4.2.1.9
   (R)-2,3-Dihydroxy-3-methylpentanoate → (S)-3-Methyl-2-oxopentanoate + H2O  (cytosol)
   Genes: ilvD

9. Isoleucine transaminase, EC 2.6.1.42
   2-Oxoglutarate + L-Isoleucine ⇌ (S)-3-Methyl-2-oxopentanoate + L-Glutamate  (cytosol)
   Genes: ilvE

10. Leucine transaminase (irreversible), EC 2.6.1.42, 2.6.1.6, 2.6.1.67
   4-Methyl-2-oxopentanoate + L-Glutamate → 2-Oxoglutarate + L-Leucine  (cytosol)
   Genes: ilvE or tyrB

11. Acetolactate synthase, EC 2.2.1.6
   H+ + 2 Pyruvate → (S)-2-Acetolactate + CO2  (cytosol)
   Genes: (ilvN and ilvB) or (ilvI and ilvH)

12. Ketol-acid reductoisomerase (2,3-dihydroxy-3-methylbutanoate), EC 1.1.1.86, 1.1.1.383
   (R)-2,3-Dihydroxy-3-methylbutanoate + NADP+ ⇌ (S)-2-Acetolactate + H+ + NADPH  (cytosol)
   Genes: ilvC

13. 3-isopropylmalate dehydrogenase, EC 1.1.1.85
   3-Carboxy-2-hydroxy-4-methylpentanoate + NAD+ → 3-Carboxy-4-methyl-2-oxopentanoate + H+ + NADH  (cytosol)
   Genes: leuB

14. 2-Oxo-4-methyl-3-carboxypentanoate decarboxylation, EC 1.1.1.85
   3-Carboxy-4-methyl-2-oxopentanoate + H+ → 4-Methyl-2-oxopentanoate + CO2  (cytosol)
   Genes: none (spontaneous)

15. 3-isopropylmalate dehydratase, EC 4.2.1.33
   3-Carboxy-2-hydroxy-4-methylpentanoate ⇌ 2-Isopropylmaleate + H2O  (cytosol)
   Genes: leuD and leuC

16. L-threonine deaminase, EC 4.3.1.19
   L-Threonine → 2-Oxobutanoate + Ammonium  (cytosol)
   Genes: tdcB or ilvA

Subsystem: Valine, Leucine, and Isoleucine Metabolism